Nephroblastoma overexpressed protein (NOV) enhances 5-Fu-mediated inhibitory effect of colorectal cancer cell proliferation via JNK/AP-1/caspase-8/caspase-3 pathway
Nephroblastoma overexpressed protein (NOV) enhances 5-Fu-mediated inhibitory effect of colorectal cancer cell proliferation via JNK/AP-1/caspase-8/caspase-3 pathway. Dong Wang, et al. Discov Oncol. 2021 Dec;12:10. PMC8777523, F4

Scheme of NOV sensitizing CRC cells towards 5-Fu-mediated inhibitory effect on CRC cell proliferation through the JNK/AP-1/Caspase-8/Caspase-3 pathway

Possible Homo sapiens genes, matched automatically to the figure's text: CCN3, PLXNA1, RPL10, MAPK8, MAPK9, MAPK10, FOS, FOSB, JUN, JUNB, JUND
